MNXR133817: hexokinase

Reaction: 2,5-Anhydro-D-glucitol (MNXM165629) + ATP (MNXM3) = 2,5-Anhydro-D-glucitol 6-phosphate (MNXM165630) + ADP (MNXM40333)
Not balanced or not checked.
Compounds:
- 2,5-Anhydro-D-glucitol (MNXM165629; sabiorkM:23421), C6H12O5, charge 0, SMILES OC[C@@H]1O[C@H](CO)C(O)[C@H]1O
- ATP (MNXM3; chebi:30616), C10H12N5O13P3, charge -4, SMILES NC1=NC=NC2=C1N=CN2[C@@H]1O[C@H](COP(=O)([O-])OP(=O)([O-])OP(=O)([O-])[O-])[C@@H](O)[C@H]1O
- 2,5-Anhydro-D-glucitol 6-phosphate (MNXM165630; sabiorkM:23425)
- ADP (MNXM40333; chebi:456216), C10H12N5O10P2, charge -3, SMILES NC1=NC=NC2=C1N=CN2[C@@H]1O[C@H](COP(=O)([O-])OP(=O)([O-])[O-])[C@@H](O)[C@H]1O
EC numbers: 2.7.1.1 (hexokinase)

The same reaction in each source database:
- SABIO-RK 9580: ATP + 2,5-Anhydro-D-glucitol = ADP + 2,5-Anhydro-D-glucitol 6-phosphate
